MNXR109765: 2-(2-(S)-hydroxypropylthio)ethanesulfonate dehydrogenase

Reaction: NADH + 2-oxopropyl-coenzyme M + H(+) = (S)-2-hydroxypropyl-coenzyme M + NAD(+)
Mass and charge balanced.
EC numbers: 1.1.1.269 (2-(S)-hydroxypropyl-CoM dehydrogenase)

The same reaction in each source database:
- KEGG R05690 (2-(2-(S)-hydroxypropylthio)ethanesulfonate dehydrogenase): (S)-2-Hydroxypropyl-CoM + NAD+ <=> 2-Oxopropyl-CoM + NADH + H+
- MetaCyc 1.1.1.269-RXN: NAD+ + (2S)-2-hydroxypropyl-CoM => H+ + 2-oxopropyl-CoM + NADH
- Rhea 21052: (S)-2-hydroxypropyl-coenzyme M + NAD(+) = 2-oxopropyl-coenzyme M + NADH + H(+)
- ModelSEED rxn03960 (2-(2-(S)-Hydroxypropylthio)ethanesulfonate dehydrogenase; 2-(2-(S)-hydroxypropylthio)ethanesulfonate dehydrogenase; 2-(S)-hydroxypropyl-CoM dehydrogenase; 2-[2-(S)-hydroxypropylthio]ethanesulfonate:NAD+ oxidoreductase; R05690): NAD + 2-(S)-Hydroxypropyl-CoM = NADH + H+ + 2-Oxopropyl-CoM
